NDUFAF8: pathway-derived functional interactions
Reactome functional interaction network. Organism: Homo sapiens.

NDUFAF8 acts on [activation] MT-ND1, NDUFA1, NDUFA10, NDUFA11, NDUFA13, NDUFA2, NDUFA3, NDUFA5, NDUFA6, NDUFA7, NDUFA8, NDUFA9, NDUFAB1, NDUFAF3, NDUFAF4, NDUFAF5, NDUFAF6, NDUFAF7, NDUFB1, NDUFB10, NDUFB11, NDUFB2, NDUFB3, NDUFB4, NDUFB5, NDUFB7, NDUFB8, NDUFB9, NDUFC1, NDUFC2, NDUFS2, NDUFS3, NDUFS7, NDUFS8, TIMMDC1.
NDUFAF8 is functionally linked, without direction, to [same reaction] PYURF.